Cytokine signalling and the pathogenesis of severe combined immunodeficiency (SCID)
Targeting the Jak/STAT pathway for immunosuppression. J O'Shea. Ann Rheum Dis. 2004 Nov;63(Suppl 2):ii67-ii71. PMC1766780, F2

Cytokine signalling and the pathogenesis of severe combined immunodeficiency (SCID). Cytokines that use γc, interleukin (IL)-2, 4, 7, 9, 15, and 21, are essential for many aspects of immune cell development and function (see table 1). Mutations of IL-7R, γc, and Janus kinase3 (Jak)3 disrupt the action of these cytokines and lead to SCID. Mutations of these genes account for roughly two thirds to three quarters of the cases of SCID. X-SCID, X-linked SCID, AR-SCID, autosomal recessive SCID.

Candidate Homo sapiens genes, from OCR of the figure and alias matching: IL2, IL4, IL21, IL15, IL9, IL7, JAK1
